Organism: Clostridium botulinum (strain ATCC 19397 / Type A)

Sub-pathway: carbamoyl phosphate from L-arginine
Step 2 of 2: Ornithine carbamoyltransferase, gene arcB (CLB_2534), UniProt A7FWM4, EC 2.1.3.3
  carbamoyl phosphate + L-ornithine = L-citrulline + phosphate + H(+) [RHEA:19513]
  Location: Cytoplasm
  Evidence for the pathway: by sequence model

Pathway: L-arginine degradation via ADI pathway (amino-acid degradation) in Clostridium botulinum (strain ATCC 19397 / Type A).
